OptFlux repository model iCM925: Amino sugar and nucleotide sugar metabolism /// Galactose metabolism
Organism: an organism that the file does not name
2 reactions and 4 genes.

- gal1p + h + utp -> ppi + udpgal in the cytoplasm. Galactose 1 phosphate uridylyltransferase (EC 2.7.7.10, 2.7.7.64), encoded by Cbei_4134 or Cbei_4421.
- udpg -> udpgal in the cytoplasm. UDPglucose 4-epimerase (EC 5.1.3.2), encoded by Cbei_4420 or Cbei_4712.